# Acrylic acid <=> Propenoyl-CoA
KEGG reaction R13454

[Equation]
Acrylic acid <=> Propenoyl-CoA

[Compounds]
- Acrylic acid (C00511, C3H4O2)
- Propenoyl-CoA (C00894, C24H38N7O17P3S)

[Substrate-product pairs]
- Acrylic acid / Propenoyl-CoA (RC00131)

[Pathways]
- Sulfur metabolism (map00920)
- Metabolic pathways (map01100)
- Microbial metabolism in diverse environments (map01120)

[Modules]
- Dimethylsulfoniopropionate (DMSP) degradation, cleavage pathway, DMSP => acrylate => acetyl-CoA (M00992)

[Orthologs]
- CoA transferase (acuN, K28070)

[Comment]
- unclear reaction
- CoA transferase

[References]
- He X-Y et al. SAR92 clade bacteria are potentially important DMSP degraders and sources of  climate-active gases in marine environments. mBio 14:e0146723 (2023) PMID:37948335
